ITGB1
Organism: Gallus gallus
Protein name: Integrin beta-1

Ligands in cell-cell communication lists:
- ADAM12: listed by ConnectomeDB2025; inferred from the human pair; PMID 10944520
- ADAM17: listed by ConnectomeDB2025; inferred from the human pair; PMID 14970227, 23888051
- ADAM9: listed by ConnectomeDB2025; inferred from the human pair; PMID 10825303, 15361064
- ADAM9L: listed by ConnectomeDB2025; inferred from the human pair; PMID 10518536, 9889149
- ADAMDEC1: listed by ConnectomeDB2025; inferred from the human pair; PMID 11724793
- AGGF1: listed by ConnectomeDB2025; inferred from the human pair; PMID 34551592
- AGRN (Agrin): listed by ConnectomeDB2025; PMID 9367446
- ANGPT1: listed by ConnectomeDB2025; inferred from the human pair; PMID 15690488, 15781448, 19379779
- ANGPT2: listed by ConnectomeDB2025; inferred from the human pair; PMID 16424009, 25635707
- ANGPTL2: listed by ConnectomeDB2025; inferred from the human pair; PMID 29074299
- ANGPTL4: listed by ConnectomeDB2025; inferred from the human pair; PMID 20952587
- CCN2: listed by ConnectomeDB2025; inferred from the human pair; PMID 21771732
- CCN3 (CCN family member 3): listed by ConnectomeDB2025; inferred from the human pair; PMID 12695522
- CD14: listed by ConnectomeDB2025; inferred from the human pair; PMID 17274987
- CD40LG (CD40 ligand): listed by ConnectomeDB2025; inferred from the human pair; PMID 22461623, 33571526
- CDH1 (Cadherin-1): listed by ConnectomeDB2025; inferred from the human pair; PMID 12392763
- CHAD: listed by ConnectomeDB2025; inferred from the human pair; PMID 9281592
- COL10A1 (Collagen alpha-1(X) chain): listed by ConnectomeDB2025; inferred from the human pair; PMID 38866293
- COL11A1: listed by ConnectomeDB2025; inferred from the human pair; PMID 36233024
- COL13A1: listed by ConnectomeDB2025; inferred from the human pair; PMID 33306155
- COL18A1: listed by ConnectomeDB2025; inferred from the human pair; PMID 12682293
- COL1A1 (Collagen alpha-1(I) chain): listed by ConnectomeDB2025; inferred from the human pair; PMID 10464311, 31987794
- COL1A2 (Collagen alpha-2(I) chain): listed by ConnectomeDB2025; inferred from the human pair; PMID 10464311, 31987794
- COL2A1 (Collagen alpha-1(II) chain (Fragment)): listed by ConnectomeDB2025; inferred from the human pair; PMID 30854241, 7520045, 9685391
- COL3A1 (Collagen alpha-1(III) chain (Fragments)): listed by ConnectomeDB2025; inferred from the human pair; PMID 14970208
- COL4A1: listed by ConnectomeDB2025; inferred from the human pair; PMID 10381815, 8223488
- COL4A2: listed by ConnectomeDB2025; inferred from the human pair; PMID 10381815, 12123670
- COL4A3: listed by ConnectomeDB2025; inferred from the human pair; PMID 10381815, 12682293
- COL4A4: listed by ConnectomeDB2025; inferred from the human pair; PMID 10381815, 12123670
- COL4A5: listed by ConnectomeDB2025; inferred from the human pair; PMID 10381815
- COL4A6: listed by ConnectomeDB2025; inferred from the human pair; PMID 10381815, 12123670
- COL5A1: listed by ConnectomeDB2025; inferred from the human pair; PMID 14970208
- COL8A1 (Collagen alpha-1(VIII) chain): listed by ConnectomeDB2025; inferred from the human pair; PMID 39732719
- COL8A2: listed by ConnectomeDB2025; inferred from the human pair; PMID 39732719
- CR1: listed by ConnectomeDB2025; inferred from the human pair; PMID 35802072
- CSPG4: listed by ConnectomeDB2025; inferred from the human pair; PMID 15181153
- CTAGE1: listed by ConnectomeDB2025; inferred from the human pair; PMID 16517605
- CX3CL1: listed by ConnectomeDB2025; inferred from the human pair; PMID 23125415
- CXCL12: listed by ConnectomeDB2025; inferred from the human pair; PMID 29301984
- F13A1: listed by ConnectomeDB2025; inferred from the human pair; PMID 10816592
- FBLN1 (Fibulin-1): listed by ConnectomeDB2025; inferred from the human pair; PMID 2527614
- FBN1: listed by ConnectomeDB2025; inferred from the human pair; PMID 20686071
- FGA (Fibrinogen alpha chain): listed by ConnectomeDB2025; inferred from the human pair; PMID 11011154
- FN1 (Fibronectin): listed by ConnectomeDB2025; inferred from the human pair; PMID 18599809, 26318455, 33962943, 36812915
- HSPG2: listed by ConnectomeDB2025; inferred from the human pair; PMID 24509440, 9431988
- IL1B: listed by ConnectomeDB2025; inferred from the human pair; PMID 29030430
- JAM2: listed by ConnectomeDB2025; inferred from the human pair; PMID 12070135
- L1CAM: listed by ConnectomeDB2025; inferred from the human pair; PMID 8557754, 9396761
- LAMA1: listed by ConnectomeDB2025; inferred from the human pair; PMID 11278916, 16413178, 9688542
- LAMA2: listed by ConnectomeDB2025; inferred from the human pair; PMID 11278916, 16413178
- LAMA3: listed by ConnectomeDB2025; inferred from the human pair; PMID 12123670, 16413178, 2032285
- LAMA4: listed by ConnectomeDB2025; inferred from the human pair; PMID 10585296, 12454288
- LAMA5: listed by ConnectomeDB2025; inferred from the human pair; PMID 10194432, 16413178, 9624186
- LAMB1 (Laminin subunit beta-1 (Fragment)): listed by ConnectomeDB2025; inferred from the human pair; PMID 10585296, 11278916, 16413178, 9624186
- LAMB2: listed by ConnectomeDB2025; inferred from the human pair; PMID 16413178
- LAMB3: listed by ConnectomeDB2025; inferred from the human pair; PMID 12123670, 16413178
- LAMC1: listed by ConnectomeDB2025; inferred from the human pair; PMID 10585296, 11278916, 16413178, 9624186
- LAMC2: listed by ConnectomeDB2025; inferred from the human pair; PMID 16413178, 9624186
- LGALS1A: listed by ConnectomeDB2025; inferred from the human pair; PMID 14550305
- LGALS3: listed by ConnectomeDB2025; inferred from the human pair; PMID 38793619
- LGALS8: listed by ConnectomeDB2025; inferred from the human pair; PMID 10852818
- LOC107053766: listed by ConnectomeDB2025; inferred from the human pair; PMID 9501082
- MATN1 (Matrilin-1): listed by ConnectomeDB2025; inferred from the human pair; PMID 10196235
- MDK: listed by ConnectomeDB2025; inferred from the human pair; PMID 15466886
- MFGE8: listed by ConnectomeDB2025; inferred from the human pair; PMID 27092791, 34041925
- NID1: listed by ConnectomeDB2025; inferred from the human pair; PMID 1527019
- NPNT: listed by ConnectomeDB2025; inferred from the human pair; PMID 11470831
- NTN4: listed by ConnectomeDB2025; inferred from the human pair; PMID 21799154
- PLA2G2A: listed by ConnectomeDB2025; inferred from the human pair; PMID 18635536, 25398877
- PLG: listed by ConnectomeDB2025; inferred from the human pair; PMID 15247268
- RELN (Reelin (Fragment)): listed by ConnectomeDB2025; inferred from the human pair; PMID 10939329
- SEMA7A: listed by ConnectomeDB2025; inferred from the human pair; PMID 17377534
- SPON2: listed by ConnectomeDB2025; inferred from the human pair; PMID 16917498, 29440144
- SPP1 (Osteopontin): listed by ConnectomeDB2025; inferred from the human pair; PMID 16005200, 19417209, 35414038, 39721032, 7592829
- TGFB1 (Transforming growth factor beta-1 proprotein): listed by ConnectomeDB2025; inferred from the human pair; PMID 12415008
- TGFB3 (Transforming growth factor beta-3 proprotein): listed by ConnectomeDB2025; inferred from the human pair; PMID 12415008
- TGM2 (Protein-glutamine gamma-glutamyltransferase 2): listed by ConnectomeDB2025; inferred from the human pair; PMID 10684262
- THBS1: listed by ConnectomeDB2025; inferred from the human pair; PMID 10196234, 12909644, 14699013
- THBS2 (Thrombospondin-2): listed by ConnectomeDB2025; inferred from the human pair; PMID 12909644, 14699013
- THBS4: listed by ConnectomeDB2025; inferred from the human pair; PMID 32567740
- THY1 (Thy-1 membrane glycoprotein): listed by ConnectomeDB2025; inferred from the human pair; PMID 25216363, 31672942
- TIMP2 (Metalloproteinase inhibitor 2): listed by ConnectomeDB2025; inferred from the human pair; PMID 12887919, 16326706
- TNC (Tenascin): listed by ConnectomeDB2025; inferred from the human pair; PMID 14715956, 29259017, 7693733, 9219848
- VCAM1: listed by ConnectomeDB2025; inferred from the human pair; PMID 11751331, 1689216, 9235944
- VCAN (Versican core protein): listed by ConnectomeDB2025; inferred from the human pair; PMID 11805102
- VEGFA (Vascular endothelial growth factor A): listed by ConnectomeDB2025; inferred from the human pair; PMID 17363377
- VEGFC: listed by ConnectomeDB2025; inferred from the human pair; PMID 15590642
- VEGFD: listed by ConnectomeDB2025; inferred from the human pair; PMID 15590642
- VTN: listed by ConnectomeDB2025; inferred from the human pair; PMID 7559467
- VWF: listed by ConnectomeDB2025; inferred from the human pair; PMID 10816592
- WISP1: listed by ConnectomeDB2025; inferred from the human pair; PMID 29330021